(2S,3S,7R)-2-amino-3-amino-7-hydroxy-8-(2-iminoimidazolidin-4-yl)octanoate (cpd31563) in ModelSEED biochemistry

formula C11H24N5O3, charge 1, mass 274.342; SMILES NC1=[NH+]C(C[C@H](O)CCC[C@H]([NH3+])[C@H](N)C(=O)[O-])CN1; InChIKey QMYGCLOHBZECLT-UXGQUHLOSA-O

MetaCyc CPD-18239

Formed in:
- H2O + Loaded-GdnH <=> H+ + ACP + (2S,3S,7R)-2-amino-3-amino-7-hydroxy-8-(2-iminoimidazolidin-4-yl)octanoate (rxn42912)
Consumed in:
- Carbamoylphosphate + (2S,3S,7R)-2-amino-3-amino-7-hydroxy-8-(2-iminoimidazolidin-4-yl)octanoate => Phosphate + (2S,3S,7R)-2,3-diamino-8-(1-carbamoyl-2-iminoimidazolidin-4-yl)-7-hydroxyoctanoate (rxn40902, EC 2.1.3.-)